# Dok3 (docking protein 3)

Organism: Mus musculus
Source: PhosphoSitePlus regulatory sites

Modified sites with a known effect (2):
- Y325 phosphorylation: EGPASGLyASVCKQT | function: molecular association, regulation | protein binding: CSK (induced); SHIP (induced) | PMID 14993273
- Y343 phosphorylation: TGTAEHLyENVCMLE | function: molecular association, regulation | protein binding: SHIP (induced) | PMID 14993273

Protein type: Adaptor/scaffold
UniProt: Q9QZK7
